Relations of Homo sapiens RN7SL549P in Comparative Toxicogenomics Database, through Pathway Commons

RN7SL549P is affected by testosterone [PMID 33359661].